A logical model

- RLK: symbol TXK; levels 0-1. HGNC:12434  Reviews: Schaefer, Current Opinion In Immunology, 2000 (doi:10.1016/S0952-7915(00)00088-1): Lck phosphorylates Itk and Rlk, and they phosphorylate and activates PLCg. Itk requires PIP3. ZAP70 indirectly mediates Itk phosphorylation. Rlk phosphorylates SLP76.  Kane, Current Opinion in Immunology (doi:10.1016/S0952-7915(00)00083-2): TCR signaling review.  August, The Journal of Biochemistry And Celullar Biology, 2002 (doi:10.1016/S1357-2725(02)00068-7): Lck phosphorylates and activates ZAP70, Itk and Rlk. Zap70 phosphorylates LAT and SLP76. Itk and Rlk phosphorylate PLCg.  Berg, Annu
- RSK1: symbol RPS6KA1; levels 0-1. HGNC:10430  Reviews: Mayr, Nature Reviews. Molecular Cell Biology, 2001 (doi:10.1038/35085068): Review on CREB.  Papers: Yu, The Journal of Immunology, 2001 (doi:10.4049/jimmunol.166.1.284): CREB activation by TCR/CD28 signals. - In EL4 T lymphoma cells.  Appleman, Journal of Immunology, 2002, (doi:10.4049/jimmunol.168.6.2729): CD28 and TCR signals mediate PI3K activation and Cell Cycle progression. Inferred. - In human peripheral T cells.
- CRBM, 3BP2: symbol SH3BP2; levels 0-1. HGNC:10825  Papers: Deckert, Immunity, 1998 (doi:10.1016/S1074-7613(00)80657-3): 3BP2 functions. - In Jurkat-TAg cells, Wild-type Jurkat (clone E6.1), CEM, HUT-78, Raji, U937, Jurkat cells lacking Zap-70 (P116), murine CD4+ DBHy3 and CD8+ B3Z T cell hybridomas.  Charvet, The Journal of Biological Chemistry, 2002 (doi:10.1074/jbc.M111627200): Vav activates SFR through MEK kinase. - In Jurkat T cells (clone JE6.1) and simian virus 40 T antigen-transfected human leukemic Jurkat T cells (Jurkat-TAg).  Foucault, BLOOD,2005 (doi:10.1182/blood-2003-08-2965):3BP2 intracts with Vav and regulates NFAT a
- WASF2: symbol WAVE; levels 0-1. HGNC:12733  Reviews: Gu, Immunological Reviews, 2009 (doi:10.1111/j.1600-065X.2008.00751.x): Review on Abl.  Smith-Garvin, Annual Review of Immunology, 2009 (doi:10.1146/annurev.immunol.021908.132706): TCR signaling and activation.  Matalon, Immunological Reviews, 2013 (doi:10.1111/imr.12112): Actin remodeling  Papers: Charvet, The Journal of Biological Chemistry, 2002 (doi:10.1074/jbc.M111627200): VAV1 and VAV2 mediate SRF activation and c-FOS expresion through RAC1/CDC42 pathways. - In Jurkat T cells (clone JE6.1), and simian virus 40 T antigen-transfected human leukemic Jurkat T cells (Jurk
- PIK3CD: P110d: symbol PI3K; levels 0-1. HGNC:8975  Reviews: Vanhaesebroeck, the Biochemical Journal, 2000 (doi:10.1042/0264-6021:3460561): PI3K, PDK, and Akt activation.  Bauer, Molecular Immunology, 2002 (doi:10.1016/S0161-5890(02)00011-1): PKC and Akt are partners in TCR/CD28 signaling.  Okkenhaug, Biochemical Society Transactions, 2004: PI3K role in T cell activation.  Huang, Journal Of Biological Chemistry, 2004 (doi:10.1074/jbc.R400012200): Review on TCR signaling.  Schulze-Luehrmann, Immunity, 2006 (doi:10.1016/j.immuni.2006.10.010): TCR signaling to NFkB.  Saibil, Current Opinion in Immunology, 2007 (doi:10.1016/j.coi.2007.08
- p105: symbol NFKB1; levels 0-1. HGNC:7794  Reviews: Gantke, Immunological Reviews, 2012 (DOI:10.1111/j.1600-065X.2012.01104.x): IKK inhibits p105 which inhibits Tpl-2.  Vallabhapurapu, Annual Review of Immunology, 2009 (DOI:10.1146/annurev.immunol.021908.132641): P105 functions as an IkB.
- WASp: symbol WAS; levels 0-1. HGNC:12731  Reviews: Tybulewicz, Current Opinion in Immunology, 2005 (doi:10.1016/j.coi.2005.04.003): Review on VAV proteins.   Gu, Immunological Reviews, 2009 (doi:10.1111/j.1600-065X.2008.00751.x): Review on Abl.  Smith-Garvin, Annual Review of Immunology, 2009 (doi:10.1146/annurev.immunol.021908.132706): TCR signaling and activation.  Bartelt, Wiley interdisciplinary reviews. Systems biology and medicine, 2013 (doi:10.1002/wsbm.1194): LAT integrate signals from TCR.  Matalon, Immunological Reviews, 2013 (doi:10.1111/imr.12112): Actin remodeling  Papers. Kim, Nature, 2000 (doi:10.1038/350045
- HS1: symbol HCLS1; levels 0-1. HGNC:4844  Reviews: Gu, Immunological Reviews, 2009 (doi:10.1111/j.1600-065X.2008.00751.x): Review on Abl.  Smith-Garvin, Annual Review of Immunology, 2009 (doi:10.1146/annurev.immunol.021908.132706): TCR signaling and activation.  Papers: Gomez, Immunity, 2006, (doi:10.1016/j.immuni.2006.03.022): HS1 regulates actin remodeling. - In Jurkat T cells, pri-mary human CD4+ T cells, and murine DO11.10 TCR Tg T cells.  Huang, BLOOD, 2008 (doi:10.1182/blood-2007-10-118232): Abl role in actin remodeling. -  In Jurkat T cells and mouse primary CD4 T cells.
- ARP2/3 or ACTR2/3: symbol ARP; levels 0-1. HGNC:169 HGNC:170  Reviews: Tybulewicz, Current Opinion in Immunology, 2005 (doi:10.1016/j.coi.2005.04.003): Review on VAV proteins.   Smith-Garvin, Annual Review of Immunology, 2009 (doi:10.1146/annurev.immunol.021908.132706): TCR signaling and activation.  Gu, Immunological Reviews, 2009 (doi:10.1111/j.1600-065X.2008.00751.x): Review on Abl.  Matalon, Immunological Reviews, 2013 (doi:10.1111/imr.12112): Actin remodeling  Papers: Kim, Nature, 2000 (doi:10.1038/35004513): Regulations of WASp activation. - Purified recombinant proteins.  Labno, Current Biology, 2003 (doi:10.1016/j.cub.2003.08.0
- MTORC1/2 or FRAP: symbol mTOR; levels 0-1. HGNC=3942   Reviews: Kannan, The International Journal of Biochemistry and Cell Biology, 2012 (doi: 10.1016/j.biocel.2012.08.023): TCR signaling review.  Waickman, Immunological Reviews, 2012 (doi:10.1111/j.1600-065X.2012.01152.x): mTOR/Akt pathway.  Hemmings, Cold Spring Harbor Perspectives in Biology, 2012 (doi:10.1101/cshperspect.a011189): PI3K pathway.  Gamper, Frontiers in Immunology, 2012 (doi:10.3389/fimmu.2012.00312): PI3K, mTOR-dependent and -independent pathways.  Chen, Nature Reviews. Immunology, 2013 (doi:10.1038/nri3405): Co-signaling receptors.  Okkenhaug, Annual Reviews. Immunol
- MAP3K8: levels 0-1. HGNC:6860  Reviews: Vanhaesebroeck, the Biochemical Journal, 2000 (doi:10.1042/0264-6021:3460561): PI3K, PDK, and Akt activation.  Schulze-Luehrmann, Immunity, 2006 (doi:10.1016/j.immuni.2006.10.010): TCR signaling to NFkB.  Symons, TRENDs in Immunology, 2006 (DOI:10.1016/j.it.2005.11.007): MAPKs in Immunity.  Papers: Kane, Molecular and Cellular Biology, 2002 (DOI:10.1128/MCB.22.16.5962): Akt phosphorylates cot (MAP3K8) and activates NF-kB pathway. - In Jurkat T cells and 293 T cells.
- Kinases: levels 0-1. Several proteins  Reviews: Holmberg, Trends in Biochemical Sciences, 2002 (doi:10.1016/S0968-0004(02)02207-7): NFAT inactivation by pshosphorylation.

Logical rules
- TCR with phosphorylated ITAMs: level 1 if TCR and (FYN or LCK) and ((not PTPN22 and not CCBLp) or (FYN and LCK)); otherwise 0
   inputs: LYP or PEP (inhibits), Activated CCBL (inhibits), LCK (activates), FYN (activates), TCR complex (activates)
   PMID 10395678
- CD28 with phosphorylated ITAMs: level 1 if CD28 and (LCK or FYN); otherwise 0
   inputs: CD28 (activates), LCK (activates), FYN (activates)
   PMID 17098202, PMID 19214786, PMID 22936936, PMID 23470321, PMID 9417079, PMID 11034388
- Tp120: level 1 if CD6 and ZAP70; otherwise 0
   inputs: STD (activates), CD6 (activates)
   PMID 16914752, PMID 15048703, PMID 24584089, PMID 28289074
- LCK reservoir: level 1 if CD45 or LCKr; otherwise 0
   inputs: CSK (inhibits), LCK reservoir (activates), PTPRC (activates)
   PMID 15084594, PMID 19290918, PMID 21190897, PMID 15489916, PMID 22281390, PMID 23202272
- LCK: level 1 if TCR and LCKr and CD4; otherwise 0
   inputs: CD28 (activates), LCK reservoir (activates), CD4 (activates), LYP or PEP (inhibits), Shp-1 (inhibits), TCR complex (activates)
   PMID 10781399, PMID 15084594, PMID 19290918, PMID 19132916, PMID 20452964, PMID 21190897
- FYN: level 1 if TCR and LCK and not PTPN6; otherwise 0
   inputs: Shp-1 (inhibits), LCK (activates), TCR complex (activates)
   PMID 15489916, PMID 18056706, PMID 19132916, PMID 19290918, PMID 23524462, PMID 16966372
- c-FOS: level 1 if ERK and SRF; otherwise 0
   inputs: ERK1/2 or MAPK1/3 (activates), SRF (activates)
   PMID 11402342, PMID 19132916, PMID 22180088, PMID 11884439, PMID 11859076
- c-JUN: level 1 if JNK and not GSK3b; otherwise 0
   inputs: JNK1/2 or MAPK8/9 (activates), GSK3b (inhibits)
   PMID 11402342, PMID 19132916, PMID 11861597, PMID 22180088, PMID 18261723
- ERK1/2 or MAPK1/3: level 1 if MAP2K1 or MAP3K8; otherwise 0
   inputs: MAP2K1/2 or MEK1/2 (activates), DUSP14, DUSP16 (inhibits), MAP3K8 (activates)
   PMID 11884439, PMID 11402343, PMID 11861597, PMID 11861617, PMID 15886116, PMID 10781399
- JNK1/2 or MAPK8/9: level 1 if (MAP3K1 or MAP2K4) and (not DUSP or (MAP3K1 and MAP2K4)); otherwise 0
   inputs: DUSP14, DUSP16 (inhibits), MEKK1 (activates), JNKK1 or MEK4 or MKK4 (activates)
   PMID 11402343, PMID 11861597, PMID 10785355, PMID 16356769, PMID 21487479, PMID 22180088
- MAPK14: level 1 if (ZAP70 or MAP3K1 or RAC1p1) and (not GADD45A or MAP3K1 or RAC1p1); otherwise 0
   inputs: Phosphorylated RAC1 (RAC1p1) (activates), STD (activates), GADD45A (inhibits), MEKK1 (activates)
   PMID 10781399, PMID 11861597, PMID 15785766, PMID 16356769, PMID 10395678, PMID 11123304
- P65/p50 dimer: level 1 if (IKBKB or Camk4 or Akt) and not NFKB1 and not NFKBIA; otherwise 0
   inputs: P65/p50 dimer (activates), p105 (inhibits), CHUK_IKBKB (activates), Akt1/2 (activates), CAM kinase IV (activates), IkBa (inhibits)
   PMID 21487479, PMID 11410591, PMID 11313406, PMID 21862580, PMID 19132916
- cJUN/cFOS: level 1 if FOS and JUN; otherwise 0
   inputs: c-FOS (activates), cJUN/cFOS (activates), c-JUN (activates)
   PMID 11402342, PMID 17949964, PMID 22180088, PMID 18174897, PMID 11416131, PMID 11884439
- NFAT1_NFAT2: level 1 if PPP3C and not Kinases; otherwise 0
   inputs: PPP3CA/B or CALNA (activates), GSK3b (inhibits), Kinases (inhibits)
   PMID 11402342, PMID 12975316, PMID 17949964, PMID 18174897, PMID 19132916, PMID 20093726
- CREB1: level 1 if RPS6KA1 or Camk2 or Camk4; otherwise 0
   inputs: RSK1 (activates), Camk2a/b or CAMKA/B (activates), CAM kinase IV (activates), GSK3b (inhibits)
   PMID 11483993, PMID 22952397, PMID 11416131, PMID 11123304, PMID 11884439, PMID 18261723
- beta-catenin: level 1 if not GSK3b; otherwise 0
   inputs: GSK3b (inhibits)
   PMID 20082155, PMID 18261723
- SRF: level 1 if RAC1p2 or CDC42 or ERK; otherwise 0
   inputs: ERK1/2 or MAPK1/3 (activates), G25K (activates), Phosphorylated RAC1 (RAC1p2) (activates)
   PMID 11262396, PMID 11859076
- Remodeling of actin cytoskeleton.: level 1 if ARP; otherwise 0
   inputs: ARP2/3 or ACTR2/3 (activates)
   PMID 15886116, PMID 19290927, PMID 9551951, PMID 24117810, PMID 10724160, PMID 16782030
- PICytokines: level 1 if AP1 and NFkB and NFAT; otherwise 0
   inputs: P65/p50 dimer (activates), cJUN/cFOS (activates), NFAT1_NFAT2 (activates)
   PMID 10969177, PMID 11402342, PMID 20103781
- AICytokines: level 1 if CREB1 and AP1 and NFAT; otherwise 0
   inputs: CREB1 (activates), cJUN/cFOS (activates), NFAT1_NFAT2 (activates)
   PMID 10969177, PMID 11402342, PMID 9032280, PMID 20103781, PMID 19754900
- Cell Cycle Progression: level 1 if NFkB and AP1 and CREB1 and SRF and NFAT and not CDKN1A and not CDKN1B; otherwise 0
   inputs: P65/p50 dimer (activates), P27K (inhibits), SRF (activates), CREB1 (activates), P21C (inhibits), cJUN/cFOS (activates), NFAT1_NFAT2 (activates)
   PMID 12044776, PMID 15046602, PMID 17949964, PMID 22715338, PMID 22180088, PMID 23470321
- Survival: level 1 if CREB1 and AP1 and NFkB and Bclxl and NFAT and not Foxo1; otherwise 0
   inputs: P65/p50 dimer (activates), FKHR (inhibits), CREB1 (activates), BCL2L1 (activates), cJUN/cFOS (activates), NFAT1_NFAT2 (activates)
   PMID 12044776, PMID 15046602, PMID 19935802, PMID 21487479, PMID 22180088, PMID 22952397
- Anergy: level 1 if NFAT and not AP1; otherwise 0
   inputs: cJUN/cFOS (inhibits), NFAT1_NFAT2 (activates)
   PMID 11402342, PMID 17949964, PMID 18174897, PMID 19754900
- ABL: level 1 if FYN or LCK; otherwise 0
   inputs: LCK (activates), FYN (activates)
   PMID 15268875, PMID 19290927, PMID 15268851, PMID 18305217
- STD: level 1 if TCRp and (LCK or FYN or ABL1); otherwise 0
   inputs: ABL (activates), LYP or PEP (inhibits), CD28 with phosphorylated ITAMs (activates), Activated CCBL (inhibits), LCK (activates), FYN (activates), TCR with phosphorylated ITAMs (activates)
   PMID 10781399, PMID 12127569, PMID 12670402, PMID 15084594, PMID 19132916, PMID 19290927
- LAT: level 1 if ZAP70 or LCK; otherwise 0
   inputs: STD (activates), LCK (activates)
   PMID 11406362, PMID 15084594, PMID 19132916, PMID 19290923, PMID 25137453, PMID 23487428
- SLP-76: level 1 if ZAP70 and (LAT or CD6p) and (not PTPN6 or (GRAP2 and VAV1)); otherwise 0
   inputs: VAV1 (activates), STD (activates), LAT (activates), GADS (activates), Shp-1 (inhibits), Tp120 (activates)
   PMID 10781397, PMID 11406362, PMID 15084594, PMID 17652306, PMID 17383541, PMID 19132916
- CSK: level 1 if PAG1 and not PTPN11; otherwise 0
   inputs: CBP (activates), SHP2 (inhibits)
   PMID 11390365, PMID 12612075, PMID 15084594, PMID 19290918, PMID 21917715, PMID 14967142
- DAG: level 1 if PLCg; otherwise 0
   inputs: DGKz_DGKa (inhibits), PLC gamma 1 (activates)
   PMID 11048639, PMID 11406362, PMID 17949964, PMID 19132916, PMID 21779502, PMID 23524462
- DGKz_DGKa: level 1 if RASGRP1; otherwise 0
   inputs: RASGRP (activates)
   PMID 17949964, PMID 21779502, PMID 27800476, PMID 23847619
- Glk: level 1 if PDPK1 and LCK; otherwise 0
   inputs: LCK (activates), PDK1 (activates)
   PMID 22936936, PMID 26791862, PMID 21983831
- PRKCQ: level 1 if DAG and VAV1 and (MAP4K3 or PDPK1 or Akt or LCK); otherwise 0
   inputs: VAV1 (activates), Akt1/2 (activates), DAG (activates), LCK (activates), Glk (activates), PDK1 (activates)
   PMID 10716728, PMID 11861617, PMID 15084594, PMID 17098202, PMID 19214786, PMID 19132916
- KIAA0571: level 1 if ZAP70 and LAT and GRB2 and GRAP2; otherwise 0
   inputs: ASH (activates), STD (activates), LAT (activates), GADS (activates)
   PMID 12670402, PMID 23150273, PMID 11572860, PMID 12640133, PMID 15170389
- GADS: level 1 if LAT; otherwise 0
   inputs: LAT (activates)
   PMID 11406362, PMID 19132916, PMID 23150273, PMID 24584089, PMID 26354432, PMID 25137453
- VAV1: level 1 if ZAP70 and SH3BP2 and PIP3; otherwise 0
   inputs: STD (activates), CRBM, 3BP2 (activates), Phosphatidylinositol 3-phosphate (activates), LYP or PEP (inhibits), Tp120 (activates)
   PMID 15886116, PMID 19132916, PMID 21487479, PMID 22981631, PMID 23524462, PMID 26354432
- VAV2: level 1 if SH3BP2 and PIP3; otherwise 0
   inputs: CRBM, 3BP2 (activates), Phosphatidylinositol 3-phosphate (activates)
   PMID 11262396, PMID 11859076, PMID 15345594
- ASH: level 1 if LAT or CD28p; otherwise 0
   inputs: LAT (activates), CD28 with phosphorylated ITAMs (activates)
   PMID 10811803, PMID 11406362, PMID 19132916, PMID 21487479, PMID 23150273, PMID 24027568
- SOS1: level 1 if GRB2; otherwise 0
   inputs: ASH (activates)
   PMID 11406362, PMID 19132916, PMID 21487479, PMID 23150273, PMID 24027568, PMID 10395678
- GSK3b: level 1 if not Akt; otherwise 0
   inputs: Akt1/2 (inhibits)
   PMID 21487479, PMID 22952397, PMID 22715338, PMID 23330955, PMID 28712664, PMID 11884439
- HPK1: level 1 if LAT; otherwise 0
   inputs: LAT (activates)
   PMID 26791862
- IkBa: level 1 if not IKBKB; otherwise 0
   inputs: P65/p50 dimer (activates), CHUK_IKBKB (inhibits)
   PMID 11861617, PMID 17098202, PMID 19132916, PMID 21487479, PMID 11410591
- CHUK_IKBKB: level 1 if IKBKG and (PKCtheta or MAP3K8 or Camk2) and (not TNFAIP3 or (PKCtheta and MAP3K8 and Camk2)); otherwise 0
   inputs: PRKCQ (activates), NEMO (activates), A20 (inhibits), Camk2a/b or CAMKA/B (activates), MAP3K8 (activates)
   PMID 11861617, PMID 17098202, PMID 19132916, PMID 21487479, PMID 21187856, PMID 22331067
- NEMO: level 1 if CARD11a; otherwise 0
   inputs: CARD11a (activates)
   PMID 19132916, PMID 21487479, PMID 21187856, PMID 17098202, PMID 22981631
- IP3: level 1 if PLCg; otherwise 0
   inputs: PLC gamma 1 (activates)
   PMID 11048639, PMID 19132916, PMID 23150273
- LYK: level 1 if LCP2 and LCK and ZAP70 and PIP3; otherwise 0
   inputs: SLP-76 (activates), STD (activates), Phosphatidylinositol 3-phosphate (activates), LCK (activates)
   PMID 10781397, PMID 10781399, PMID 12127569, PMID 15046602, PMID 21487479, PMID 10213685
- MAP2K1/2 or MEK1/2: level 1 if RAF1 or CDC42 or RAC1p2 or MAP3K1; otherwise 0
   inputs: MEKK1 (activates), G25K (activates), RAF1 (activates), Phosphorylated RAC1 (RAC1p2) (activates)
   PMID 11861597, PMID 19132916, PMID 22180088, PMID 11884439, PMID 11859076, PMID 14764585
- MEKK1: level 1 if CDC42 or MAP4K1 or RAC1p2; otherwise 0
   inputs: G25K (activates), HPK1 (activates), Phosphorylated RAC1 (RAC1p2) (activates)
   PMID 16356769, PMID 26791862
- JNKK1 or MEK4 or MKK4: level 1 if MAP3K1 or MAP3K11; otherwise 0
   inputs: MEKK1 (activates), MEKK11 or MLK3 (activates)
   PMID 11861597, PMID 10785355, PMID 16356769, PMID 22180088, PMID 26791862
- MEKK11 or MLK3: level 1 if MAP4K1 or RAC1p1; otherwise 0
   inputs: Phosphorylated RAC1 (RAC1p1) (activates), HPK1 (activates)
   PMID 16356769, PMID 26791862
- PDK1: level 1 if PIP3; otherwise 0
   inputs: Phosphatidylinositol 3-phosphate (activates)
   PMID 10698680, PMID 12044776, PMID 17098202, PMID 17949964, PMID 18759931, PMID 19935802
- p85a: level 1 if LCP2 and CD28p; otherwise 0
   inputs: SLP-76 (activates), CD28 with phosphorylated ITAMs (activates), RNF56 (inhibits)
   PMID 16083947, PMID 17098202, PMID 21487479, PMID 22981631, PMID 22936936, PMID 23087689
- Phosphatidylinositol 3-phosphate: level 1 if PI3K and not PTEN and not INPP5D; otherwise 0
   inputs: PIK3CD: P110d (activates), SHIP1 (inhibits), TEP1 (inhibits)
   PMID 15046602, PMID 10698680, PMID 17098202, PMID 17371259, PMID 18759931, PMID 19935802
- Akt1/2: level 1 if (mTOR and PIP3) or (mTOR and PDPK1 and PIP3) or (PIP3 and PDPK1); otherwise 0
   inputs: Phosphatidylinositol 3-phosphate (activates), MTORC1/2 or FRAP (activates), PDK1 (activates)
   PMID 10698680, PMID 12044776, PMID 11861617, PMID 17098202, PMID 17949964, PMID 19935802
- PLC gamma 1: level 1 if LAT and LCP2 and (ITK or TXK or ZAP70); otherwise 0
   inputs: SLP-76 (activates), STD (activates), LAT (activates), RLK (activates), LYK (activates)
   PMID 11048639, PMID 10781397, PMID 11406362, PMID 12127569, PMID 15084594, PMID 17098202
- Cyc1: level 1 if not GSK3b; otherwise 0
   inputs: GSK3b (inhibits)
   PMID 18261723
- FKHR: level 1 if not Akt; otherwise 0
   inputs: Akt1/2 (inhibits)
   PMID 10698680, PMID 12044776, PMID 22952397, PMID 22715338, PMID 23087689, PMID 28712664
- P27K: level 1 if Foxo1; otherwise 0
   inputs: FKHR (activates)
   PMID 10698680, PMID 12044776, PMID 17949964, PMID 19935802, PMID 22952397, PMID 22715338
- P21C: level 1 if not Akt; otherwise 0
   inputs: Akt1/2 (inhibits)
   PMID 22952397, PMID 23135404
- BCL2L1: level 1 if NFkB and not BAD; otherwise 0
   inputs: P65/p50 dimer (activates), BCL2L8 (inhibits)
   PMID 10698680, PMID 12044776, PMID 11861617, PMID 15046602, PMID 19935802, PMID 21487479
- Rheb2: level 1 if Akt or PDPK1; otherwise 0
   inputs: Akt1/2 (activates), PDK1 (activates)
   PMID 23087689, PMID 23330955
- RNF56: level 1 if not LCK and not PKCtheta; otherwise 0
   inputs: PRKCQ (inhibits), LCK (inhibits)
   PMID 16212556, PMID 19549983, PMID 11526404, PMID 12415267, PMID 18227156
- Activated CCBL: level 1 if CCBL and FYN; otherwise 0
   inputs: CBL (activates), FYN (activates)
   PMID 10781399, PMID 15345216, PMID 16212556, PMID 22981631, PMID 23150273, PMID 16211006
- G25K: level 1 if VAV1; otherwise 0
   inputs: VAV1 (activates)
   PMID 15886116, PMID 19132916, PMID 23150273, PMID 24117810, PMID 10724160, PMID 11262396
- TEP1: level 1 if Foxo1 and not LCK; otherwise 0
   inputs: FKHR (activates), LCK (inhibits)
   PMID 18073217, PMID 18759931, PMID 22952397, PMID 22715338, PMID 16982858
- SHIP1: level 1 if not LCK; otherwise 0
   inputs: LCK (inhibits)
   PMID 17371259, PMID 18073217, PMID 19782768, PMID 23899561, PMID 24069021
- Shp-1: level 1 if (FYN or LCK) and not ERK; otherwise 0
   inputs: ERK1/2 or MAPK1/3 (inhibits), LCK (activates), FYN (activates)
   PMID 17291189, PMID 12577055
- SHP2: level 1 if GAB2; otherwise 0
   inputs: KIAA0571 (activates)
   PMID 12670402, PMID 17291189, PMID 11572860, PMID 12640133, PMID 15170389, PMID 14967142
- A20: level 1 if NFkB; otherwise 0
   inputs: P65/p50 dimer (activates)
   PMID 22435550, PMID 23059429, PMID 19494296
- DUSP14, DUSP16: level 1 if AP1; otherwise 0
   inputs: cJUN/cFOS (activates)
   PMID 19228121, PMID 20377744
- CBP: level 1 if FYN and not TCR; otherwise 0
   inputs: FYN (activates), TCR complex (inhibits)
   PMID 11390365, PMID 12612075, PMID 18056706, PMID 19290918
- PPP3CA/B or CALNA: level 1 if CALM1 and not Cabin1 and not Akap5 and not RCAN1; otherwise 0
   inputs: Calmodulin 1 (activates), ADAPT78 or calcipressin (inhibits), Akap79 (inhibits), Cabin1 (inhibits)
   PMID 11402342, PMID 12975316, PMID 15928679, PMID 19132916, PMID 19290928, PMID 20093726
- Calmodulin 1: level 1 if Ca; otherwise 0
   inputs: Ca (activates)
   PMID 11402342, PMID 12975316, PMID 15928679, PMID 18930438, PMID 19132916, PMID 20093726
- Camk2a/b or CAMKA/B: level 1 if CALM1; otherwise 0
   inputs: Calmodulin 1 (activates)
   PMID 8768309, PMID 11483993, PMID 19132916
- CAM kinase IV: level 1 if CALM1; otherwise 0
   inputs: Calmodulin 1 (activates)
   PMID 11483993, PMID 19132916, PMID 18930438, PMID 19290928, PMID 11123304
- CARD11a: level 1 if Bcl10 and Malt1 and CARD11; otherwise 0
   inputs: CARMA1 (activates), CIPER (activates), Malt1 (activates)
   PMID 17098202, PMID 19132916, PMID 21487479, PMID 21187856
- CARMA1: level 1 if PKCtheta; otherwise 0
   inputs: PRKCQ (activates)
   PMID 17098202, PMID 21187856, PMID 21487479, PMID 19132916
- BCL2L8: level 1 if not Akt; otherwise 0
   inputs: Akt1/2 (inhibits)
   PMID 10698680, PMID 12044776, PMID 11861617, PMID 19935802, PMID 21487479, PMID 22952397
- Ca: level 1 if IP3; otherwise 0
   inputs: IP3 (activates)
   PMID 11402342, PMID 12975316, PMID 18930438, PMID 19132916, PMID 23524462, PMID 11123304
- Cabin1: level 1 if not Camk4; otherwise 0
   inputs: CAM kinase IV (inhibits)
   PMID 19290928
- Phosphorylated RAC1 (RAC1p1): level 1 if RAC1 and VAV1; otherwise 0
   inputs: VAV1 (activates), p21-RAC1 or TC25 (activates)
   PMID 9551951, PMID 19132916, PMID 15886116, PMID 10395678, PMID 23524462, PMID 19290927
- Phosphorylated RAC1 (RAC1p2): level 1 if RAC1 and VAV2; otherwise 0
   inputs: p21-RAC1 or TC25 (activates), VAV2 (activates)
   PMID 23524462, PMID 19132916, PMID 15345594, PMID 11859076, PMID 11262396, PMID 15751964
- RAF1: level 1 if HRAS; otherwise 0
   inputs: p21Ras (activates)
   PMID 19132916, PMID 22981631, PMID 14764585
- p21Ras: level 1 if (RASGRP1 or SOS) and (not RASA1 or (RASGRP1 and SOS)); otherwise 0
   inputs: GAP (inhibits), RASGRP (activates), SOS1 (activates)
   PMID 17949964, PMID 19132916, PMID 21779502, PMID 22981631, PMID 23150273, PMID 24027568
- RASGRP: level 1 if DAG and Ca and PKCtheta; otherwise 0
   inputs: PRKCQ (activates), DAG (activates), Ca (activates)
   PMID 11406362, PMID 21779502, PMID 19132916, PMID 23150273, PMID 22981631, PMID 24027568
- RLK: level 1 if LCK; otherwise 0
   inputs: LCK (activates)
   PMID 10781397, PMID 10213685, PMID 12127569, PMID 10781399, PMID 17383541, PMID 19132916
- RSK1: level 1 if ERK; otherwise 0
   inputs: ERK1/2 or MAPK1/3 (activates)
   PMID 11123304, PMID 11483993
- CRBM, 3BP2: level 1 if LAT and ZAP70; otherwise 0
   inputs: STD (activates), LAT (activates)
   PMID 9846481, PMID 11859076, PMID 15345594, PMID 15751964
- WASF2: level 1 if RAC1p1 and ABL1; otherwise 0
   inputs: Phosphorylated RAC1 (RAC1p1) (activates), ABL (activates)
   PMID 19290927, PMID 19132916, PMID 24117810, PMID 11859076, PMID 18305217
- PIK3CD: P110d: level 1 if PIK3R1; otherwise 0
   inputs: p85a (activates)
   PMID 10698680, PMID 12044776, PMID 15046602, PMID 15084594, PMID 17098202, PMID 17949964
- p105: level 1 if not MAP3K8; otherwise 0
   inputs: MAP3K8 (inhibits)
   PMID 22435554, PMID 19302050
- WASp: level 1 if CDC42; otherwise 0
   inputs: G25K (activates)
   PMID 15886116, PMID 19290927, PMID 19132916, PMID 11406362, PMID 24117810, PMID 13678593
- HS1: level 1 if ITK and ABL1; otherwise 0
   inputs: ABL (activates), LYK (activates)
   PMID 19290927, PMID 19132916, PMID 16782030, PMID 18305217
- ARP2/3 or ACTR2/3: level 1 if (WAS or WAVE) and HCLS1; otherwise 0
   inputs: HS1 (activates), WASp (activates), WASF2 (activates)
   PMID 15886116, PMID 19132916, PMID 19290927, PMID 24117810, PMID 10724160, PMID 16782030
- MTORC1/2 or FRAP: level 1 if P38a; otherwise 0
   inputs: MAPK14 (activates)
   PMID 22981631, PMID 22889214, PMID 22952397, PMID 23087689, PMID 23470321, PMID 23330955
- MAP3K8: level 1 if Akt; otherwise 0
   inputs: Akt1/2 (activates)
   PMID 10698680, PMID 17098202, PMID 16356769, PMID 12138205

This is TCR_17Jul2018_Annotated (GINsim logical model, repository sybila/biodivine-boolean-models). (part 3 of 3)